Organism: Homo sapiens
Location: Mitochondrion inner membrane; Multi-pass membrane protein
General function: Involved in binding
Specific function: Has palmitoylcarnitine transporting activity (By similarity).
Domains: Mito_carr (PF00153)

## Associated metabolites
L-Carnitine (PMID 12882971); Methylarginine

## Gene Ontology
Cellular component: mitochondrial inner membrane; integral to membrane
Component: membrane; organelle membrane; organelle inner membrane; mitochondrial inner membrane; cell part
Function: transporter activity; binding
Molecular function: acyl carnitine transmembrane transporter activity
Process: transmembrane transport; transport; establishment of localization

## References
PMID 14702039

Protein: Mitochondrial carnitine/acylcarnitine carrier protein CACL (gene SLC25A29, UniProt Q8N8R3, HMDBP10761, locus 14q32.2); also called CACT-like, Solute carrier family 25 member 29